Organism: Homo sapiens
Source: DIANA-TarBase

Experimentally supported targets (74):
ACP2, AFTPH, AGGF1, AHI1, ANKRD52, ARHGAP31, ATP11B, CCT4, CHD9, CLIP1, CLU, COL5A3, CYFIP2, DHX36, DTX3L, E2F3, EIF3A, GAPDH, GET1, HIPK1, KANK1, KATNAL1, KIF1A, KIF21B, KXD1,
LPGAT1, MARCHF9, MRFAP1L1, MYORG, NFIC, NSMAF, NUCLEOLIN, PAFAH1B2, PBDC1, PCLO, PEBP1, PEG10, PHF3, PHIP, PHTF2, PIK3R3, PIKFYVE, PPL, PRKX, PRUNE2, RGPD8, SAMD12, SARAF, SCAMP5, SELENOP,
SIRT3, SLC30A8, SLC6A6, SLTM, SNRPA1, SNTB2, SNX29, STT3B, SWAP70, TBCA, TIMM10B, TMEM242, TMOD1, TRIM65, TSPAN3, UBN2, UNC13A, VPS9D1, WSB2, ZBTB21, ZBTB38, ZC3H6, ZNF41, ZNF624

microRNA: hsa-miR-5690
